Pathway figure: BR biosynthetic pathway and the enzymes involved in each reaction
Paper: Brassinosteroid-mediated regulation of agronomic traits in rice. Cui Zhang, et al. Plant Cell Rep. 2014;33(5):683-696. PMC3988522, F3

Caption: BR biosynthetic pathway and the enzymes involved in each reaction. Most of the enzymes shown are from Arabidopsis; those in red are the enzymes that have been identified only in rice (Choi et al. ; Fujioka et al. ; Hong et al. , ; Kwon M ; Noguchi et al. ; Tanabe et al. ; Vriet et al. ). CR campesterol, CN campestanol, CT cathasterone, TE teasterone, DT dehydroteasterone, TY typhasterol, CS castasteronel, BL brassinolide
